1-hexadecanoyl-2-(5Z,8Z,11Z,14Z-eicosatetraenoyl)-sn-glycerol (cpd40807) in ModelSEED biochemistry

formula C39H68O5, charge 0; SMILES CCCCC/C=C\C/C=C\C/C=C\C/C=C\CCCC(=O)O[C@@H](CO)COC(=O)CCCCCCCCCCCCCCC; InChIKey YJEMDFYSDGNQNM-NDUZERMISA-N

Synonyms: (2S)-1-hydroxy-3-(palmitoyloxy)propan-2-yl (5Z,8Z,11Z,14Z)-icosa-5,8,11,14-tetraenoate; (2S)-3-(hexadecanoyloxy)-1-hydroxypropan-2-yl (5Z,8Z,11Z,14Z)-icosa-5,8,11,14-tetraenoate; 1,2-DG 16:0/20:4(omega-6); 1-hexadecanoyl-2-(5Z,8Z,11Z,14Z)-icosatetraenoyl-sn-glycerol; DAG(16:0/20:4); DAG(16:0/20:4n6); DAG(16:0/20:4omega6); DAG(36:4)

ChEBI 77096

Formed in:
- H2O + 1-hexadecanoyl-2-(5Z,8Z,11Z,14Z-eicosatetraenoyl)-sn-glycero-3-phosphate => Phosphate + 1-hexadecanoyl-2-(5Z,8Z,11Z,14Z-eicosatetraenoyl)-sn-glycerol (rxn51690)
Consumed in:
- ATP + 1-hexadecanoyl-2-(5Z,8Z,11Z,14Z-eicosatetraenoyl)-sn-glycerol <=> ADP + H+ + 1-hexadecanoyl-2-(5Z,8Z,11Z,14Z-eicosatetraenoyl)-sn-glycero-3-phosphate (rxn51150)